ZNF668 (zinc finger protein 668)
Homo sapiens, CollecTRI2

Regulator class: DNA-binding transcription factor
Content: signed links from curated resources and from text mining of abstracts (ExTRI2); counts in brackets are statements of an increase or a decrease

Activated targets (2):
- CDH1 (cadherin 1): ExTRI2 (2 up, 0 down); PMID 29556277
- TJP1 (tight junction protein 1): ExTRI2 (3 up, 0 down); PMID 29556277

Repressed targets (2):
- MDM2 (MDM2 proto-oncogene): ExTRI2; PMID 21852383
- SNAI1 (snail family transcriptional repressor 1): ExTRI2 (0 up, 3 down); PMID 29556277

Targets with no sign in the literature, given a positive sign by the database's default rules (1):
- TP53 (tumor protein p53): ExTRI2; PMID 21852383
